Kank3 (MGI:MGI:1098615)
GO-CAM causal activity model. Organism: Mus musculus.

Annotated activities:
- Kank3 acts causally upstream of or within negative regulation of stress fiber assembly [sequence orthology: PMID 17996375]
- Kank3 has no recorded molecular function [no data found: GO_REF:0000015]
Other statements:
- Kank3 (located in cytoplasm) [sequence orthology: PMID 17996375]